Selenide, water dikinase (selD, b1764, UniProt P16456); also called Selenium donor protein, Selenophosphate synthase

Organism: Escherichia coli K-12 MG1655
EC: 2.7.9.3
General function: Involved in catalytic activity
Specific function: Synthesizes selenophosphate from selenide and ATP

Metabolites
Adenosine monophosphate; Adenosine triphosphate; Hydrogen selenide; Inorganic phosphate; Phosphate; Phosphoroselenoic acid; Selenium; Water

Gene Ontology
Function: adenyl nucleotide binding; adenyl ribonucleotide binding; ATP binding; binding; catalytic activity; kinase activity; nucleoside binding; purine nucleoside binding; selenide, water dikinase activity; transferase activity; transferase activity, transferring phosphorus-containing groups

References
PMID 9097039, PMID 9278503, PMID 2553698, PMID 16738553, PMID 1527085, PMID 8262938, PMID 2405383